KCND3
Organism: Homo sapiens
Protein name: A-type voltage-gated potassium channel KCND3

Ligands in cell-cell communication lists:
1. Amitriptyline: listed by MetaLinksDB; metabolite inhibition; score 800